Left side:
- (9Z)-octadecenoate [oleate] (outside): CHEBI:30823; formula C18H33O2, charge -1; SMILES CCCCCCCC/C=C\CCCCCCCC(=O)[O-]
- ATP [ATP(4−)] (inside): CHEBI:30616; formula C10H12N5O13P3, charge -4; SMILES Nc1ncnc2c1ncn2[C@@H]1O[C@H](COP(=O)([O-])OP(=O)([O-])OP(=O)([O-])[O-])[C@@H](O)[C@H]1O
- CoA [coenzyme A(4−)] (inside): CHEBI:57287; formula C21H32N7O16P3S, charge -4; SMILES CC(C)(COP(=O)([O-])OP(=O)([O-])OC[C@H]1O[C@@H](n2cnc3c(N)ncnc32)[C@H](O)[C@@H]1OP(=O)([O-])[O-])[C@@H](O)C(=O)NCCC(=O)NCCS
- H(+) [hydron] (outside): CHEBI:15378; formula H, charge 1; SMILES [H+]
Right side:
- (9Z)-octadecenoyl-CoA [oleoyl-CoA(4−)] (inside): CHEBI:57387; formula C39H64N7O17P3S, charge -4; SMILES CCCCCCCC/C=C\CCCCCCCC(=O)SCCNC(=O)CCNC(=O)[C@H](O)C(C)(C)COP(=O)([O-])OP(=O)([O-])OC[C@H]1O[C@@H](n2cnc3c(N)ncnc32)[C@H](O)[C@@H]1OP(=O)([O-])[O-]
- AMP [adenosine 5'-monophosphate(2−)] (inside): CHEBI:456215; formula C10H12N5O7P, charge -2; SMILES Nc1ncnc2c1ncn2[C@@H]1O[C@H](COP(=O)([O-])[O-])[C@@H](O)[C@H]1O
- diphosphate [diphosphate(3−)] (inside): CHEBI:33019; formula HO7P2, charge -3; SMILES O=P([O-])([O-])OP(=O)([O-])O
- H(+) [hydron] (inside): CHEBI:15378; formula H, charge 1; SMILES [H+]
Reaction SMILES (left to right): CCCCCCCC/C=C\CCCCCCCC(=O)[O-].NC1=NC=NC2=C1N=CN2[C@@H]1O[C@H](COP(=O)([O-])OP(=O)([O-])OP(=O)([O-])[O-])[C@@H](O)[C@H]1O.CC(C)(COP(=O)([O-])OP(=O)([O-])OC[C@H]1O[C@@H](N2C=NC3=C2N=CN=C3N)[C@H](O)[C@@H]1OP(=O)([O-])[O-])[C@@H](O)C(=O)NCCC(=O)NCCS.[H+]>>CCCCCCCC/C=C\CCCCCCCC(=O)SCCNC(=O)CCNC(=O)[C@H](O)C(C)(C)COP(=O)([O-])OP(=O)([O-])OC[C@H]1O[C@@H](N2C=NC3=C2N=CN=C3N)[C@H](O)[C@@H]1OP(=O)([O-])[O-].NC1=NC=NC2=C1N=CN2[C@@H]1O[C@H](COP(=O)([O-])[O-])[C@@H](O)[C@H]1O.O=P([O-])([O-])OP(=O)([O-])O.[H+]
Status: approved, transport across a membrane, chemically balanced.

Literature: PMID:12034706

These participants make up RHEA:51808: (9Z)-octadecenoate(out) + ATP(in) + CoA(in) + H(+)(out) = (9Z)-octadecenoyl-CoA(in) + AMP(in) + diphosphate(in) + H(+)(in)
Specific form of: a fatty acid(out) + ATP(in) + CoA(in) + H(+)(out) = a fatty acyl-CoA(in) + AMP(in) + diphosphate(in) + H(+)(in) (RHEA:51580)
